Organism: Pseudomonas aeruginosa PAO1
Source: PAMDB

Proteins:
4-aminobutyrate aminotransferase (gabT, PA0266)

Metabolites:
Water; NADPH; Hydrogen ion; NADP+; gamma-Aminobutyric acid; succinate; alpha-Ketoglutarate; succinate semialdehyde; L-glutamate

Pathway: 4-aminobutyrate degradation II (PWY-6537)